Proteomic signature of muscle fibre hyperplasia in response to faba bean intake in grass carp
Proteomic signature of muscle fibre hyperplasia in response to faba bean intake in grass carp. Er-Meng Yu, et al. Sci Rep. 2017;7:45950. PMC5377455, F6

Box 1.2.4.1 is the pyruvate dehydrogenase E1 component, and box 1.2.1.3 is the aldehyde dehydrogenase (NAD+). This diagram was formed from differentially expressed proteins that were analysed using WebLinks of the KEGG system and KEGG database (http://www.kegg.jp/dbget-bin/www_bget?map00010).
